Escherichia coli str. B substr. BL21(DE3) (BioModels MODEL2408040002): Valine, leucine and isoleucine degradation
Organism: Escherichia coli
4 reactions and 5 genes.
The model assigns no subsystems; reactions are grouped by the KEGG pathway of their KEGG reaction, so a group may be only a fragment of its pathway.

1. Acetyl-CoA C-acetyltransferase, EC 2.3.1.9
   2 Acetyl-CoA <-> Acetoacetyl-CoA + CoA  (cytosol)
   Genes: fadI or atoB or fadA
   Rhea 21036, 21037; KEGG R00238; MetaNetX MNXR95194

2. Leucine transaminase (irreversible), EC 2.6.1.42, 2.6.1.6, 2.6.1.67
   4-Methyl-2-oxopentanoate + L-Glutamate -> 2-Oxoglutarate + L-Leucine  (cytosol)
   Genes: ilvE or tyrB
   Rhea 18321, 18322; KEGG R01090; MetaNetX MNXR96229

3. Isoleucine transaminase, EC 2.6.1.42
   2-Oxoglutarate + L-Isoleucine <-> (S)-3-Methyl-2-oxopentanoate + L-Glutamate  (cytosol)
   Genes: ilvE
   Rhea 24801, 24802; KEGG R02199; MetaNetX MNXR96228

4. Valine transaminase, EC 2.6.1.42, 2.6.1.6
   2-Oxoglutarate + L-Valine <-> 3-Methyl-2-oxobutanoate + L-Glutamate  (cytosol)
   Genes: ilvE
   Rhea 24813, 24814; KEGG R01214; MetaNetX MNXR96230